Valproic Acid
Chlorocebus aethiops, Comparative Toxicogenomics Database, MeSH D014635

Effects on cell and tissue processes:
- Valproic Acid results in increased apoptotic process, in Fibroblasts, Cell Line (PMID 11281642)
- Valproic Acid affects ATP metabolic process, in COS Cells (PMID 32949729)
- [Valproic Acid affects ATP metabolic process] which results in decreased abundance of Adenosine Triphosphate, in COS Cells (PMID 32949729)
- Valproic Acid results in increased negative regulation of cell population proliferation, in COS Cells (PMID 32949729)
